MNXR110187: reaction in the MetaNetX namespace

Reaction: Reduced acceptor (MNXM1102419) + 4-isopropenyl-2-oxocyclohexane-1-carbonyl-CoA (MNXM1370796) = 2-hydroxy-4-isopropenylcyclohexane-1-carbonyl-CoA (MNXM739343) + Acceptor (MNXM8975)
Not balanced or not checked.
EC numbers: 1.1.-.-

The same reaction in each source database:
- KEGG R06370: 2-Hydroxy-4-isopropenylcyclohexane-1-carboxyl-CoA + Acceptor <=> 4-Isopropenyl-2-oxy-cyclohexanecarboxyl-CoA + Reduced acceptor
